Pathway figure: The pleiotropic effects of erythropoietin in infection and inflammation.
Paper: The pleiotropic effects of erythropoietin in infection and inflammation. Manfred Nairz, et al. Microbes Infect. 2012 Mar;14(3):238-246. PMC3278592, F3
Possible Homo sapiens genes, matched automatically to the figure's text: EPO, EPOR, BCR

Caption: The EPO-immunity regulatory network affects host–pathogen interaction: Microbes induce host response pathways for example via activation of Toll-like receptors (TLRs), thereby leading to stimulation of the NF-κB pathway and subsequent transcription of genes such as tumor necrosis factor (TNF)-α or inducible nitric oxide (NO) synthase (iNOS) resulting in formation of the toxic radical NO, needed for effective anti-microbial immune responses. In contrast, after binding to its specific cell surface receptor, EPO inhibits these pro-inflammatory immune effector pathways. Thus, to ensure an effective pro-inflammatory immune response during infection, immune-derived molecules such as TNF-α and NO reduce the anti-inflammatory activity of EPO by down-regulating expression of its cell surface receptor (EPOR) and by directly inhibiting EPO formation in the kidney. As a consequence, anemia develops which is due to reduced EPO availability and retention of iron within macrophages mostly based on the action of the acute phase protein hepcidin, whose expression is negatively controlled by EPO. Thus, by these pathways, the availability of oxygen and iron for rapidly growing tissues and/or extracellular microbes is reduced which may be part of the innate immune response, although the access of intracellular pathogens to iron may be contrastingly affected. Oppositely, anemia and hypoxia stimulate EPO formation via activation of hypoxia inducible factor (HIF) in the kidney but maybe also in other cells including macrophages. EPO down-regulates the pro-inflammatory immune response, thereby also reducing the anti-proliferative effects of this cytokine on erythroid progenitor cells. Furthermore, EPO inhibits hepcidin formation, thus enabling mobilization of iron from macrophage stores for erythropoietic use. These events lead to down-scaling of inflammation and correction of anemia after the infection has been cleared by anti-microbial effector pathways. Green arrows indicate stimulatory pathways, red arrows indicate inhibitory pathways. (For interpretation of the references to colour in this figure legend, the reader is referred to the web version of this article.)
